FN1: innate immunity interactions
Curated in InnateDB. Organism: Homo sapiens.

- ELN interacts with FN1 (physical association). solid phase assay, PMID 10544250
- FN1 interacts with Sparc (physical association). solid phase assay, PMID 2745554
- LGALS3 interacts with FN1 (physical association). pull down, serum, PMID 18263896
- LGALS3BP interacts with FN1 (physical association). solid phase assay, PMID 9501082
- LGALS9 interacts with FN1 (physical association). pull down, serum, PMID 18263896